Reaction: pinocarvone (MNXM12700) = pinocarveol (MNXM6386)
Not balanced or not checked.
Compounds:
- pinocarvone (MNXM12700; chebi:28996), C10H14O, charge 0, SMILES C=C1C(=O)CC2CC1C2(C)C
- pinocarveol (MNXM6386; chebi:26137), C10H16O, charge 0, SMILES C=C1C(O)CC2CC1C2(C)C

The same reaction in each source database:
- KEGG: Pinocarveol <=> Pinocarvone + H+
- ModelSEED: Pinocarveol = 2 H+ + Pinocarvone

Names: pinocarveol dehydrogenase; Pinocarveol dehydrogenase; R06405
EC numbers: 1.1.-.-
Source identifiers: KEGG R06405, ModelSEED rxn04268
MetaNetX MNXR110222
